Tretinoin
Magallana gigas, Comparative Toxicogenomics Database, MeSH D014212

Tretinoin results in increased activity of protein:
- RXR (PMID 30639747)

Effects on cell and tissue processes:
- [Tretinoin results in increased activity of RXR protein] which results in increased positive regulation of DNA-templated transcription, in COS Cells (PMID 30639747)
